salicyl alcohol + O2 = salicylaldehyde + H2O2
Rhea reaction RHEA:80451

Left side:
- salicyl alcohol: CHEBI:16464; formula C7H8O2, charge 0; SMILES OCc1ccccc1O
- O2 [dioxygen]: CHEBI:15379; formula O2, charge 0; SMILES O=O
Right side:
- salicylaldehyde: CHEBI:16008; formula C7H6O2, charge 0; SMILES O=Cc1ccccc1O
- H2O2 [hydrogen peroxide]: CHEBI:16240; formula H2O2, charge 0; SMILES OO
Reaction SMILES (left to right): OCC1=CC=CC=C1O.O=O>>[H]C(=O)C1=CC=CC=C1O.[H]OO[H]
Status: approved, chemically balanced.
Gene Ontology function: GO:0047682 aryl-alcohol oxidase activity
Specific form of: an aromatic primary alcohol + O2 = an aromatic aldehyde + H2O2 (RHEA:17541)

Literature: PMID:10809692
